EC 3.7.1.11: cyclohexane-1,2-dione hydrolase (BRENDA)
Reaction: Cyclohexane-1,2-dione + H2O = 6-oxohexanoate
Class: Hydrolases > Acting on carbon-carbon bonds > In ketonic substances
Synonyms: Cdh, ThDP-dependent cyclohexane-1,2-dione hydrolase, thiamine diphosphate dependent cyclohexane-1,2-dione hydrolase
KEGG pathways: Microbial metabolism in diverse environments

Protein in Azoarcus sp.: anaerobic growth on cyclohexane-1,2-diol as sole electron donor and carbon source and nitrate as electron acceptor [Harder 1997]; studied in [Fraas 2009, Loschonsky 2014c]; P0CH62 [Steinbach 2012, Steinbach 2011, Loschonsky 2014a, Loschonsky 2014b, Zhu 2014]
Reaction and mechanism in Azoarcus sp.: cyclohexane-1,2-dione + H2O = 6-oxohexanoate (reaction starts with the monohydrated ketone of cyclohexane-1,2-dione and the thiamine diphosphate-ylide which undergoes a nucleophilic attack on the carbonyl group of cyclohexane-1,2-dione. The subsequent cleavage of the CĀC bond yields an alpha-carbanion, which is in equilibrium with its corresponding enamine. In the following step, the carbonic acid protonates the alpha-carbanion yielding 6-hydroxyhexanoate-thiamine diphosphate. Finally, the product 6-oxohexanoate is released) [Fraas 2009]; cyclohexane-1,2-dione + H2O = 6-oxohexanoate (catalytic reaction mechanism, overview) [Steinbach 2012, Steinbach 2011]; cyclohexane-1,2-dione + H2O = 6-oxohexanoate (the C-C bond cleavage is assumed to be initiated by the attack of the ThDP ylide on the C=O bond of the monohydrate 6 of 1,2-diketone 4 to form the ThDP adduct, a tetrahedral intermediate which breaks down to a carboxylic acid) [Loschonsky 2014a]; cyclohexane-1,2-dione + H2O = 6-oxohexanoate (the thiamine diphosphate-dependent enzyme involves a C-C bond ring cleavage of alicyclic compound, catalytic mechanism analysis by quantum mechanics/molecular mechanics, molecular docking simulations and modeling) [Zhu 2014]
Natural substrates and products in Azoarcus sp.: cyclohexane-1,2-dione + H2O -> 6-oxohexanoate + ? (product: further conversion to adipate using NAD+ as electron acceptor) [Steinbach 2012]; cyclohexane-1,2-dione + H2O -> 6-oxohexanoate + ? (degradation of cyclohexane-1,2-dione to 6-oxohexanoate comprises the cleavage of a COC bond adjacent to a carbonyl group. In the subsequent NAD-dependent reaction, 6-oxohexanoate is oxidized to adipate; product: further convertion to adipate using NAD+ as electron acceptor) [Steinbach 2011]; cyclohexane-1,2-dione + H2O -> 6-oxohexanoate [Loschonsky 2014a, Loschonsky 2014b, Loschonsky 2014c, Zhu 2014]; the enzyme catalyzes the C-C bond cleavage of cyclohexane-1,2-dione to 6-oxohexanoate, and the asymmetric benzoin condensation between benzaldehyde and pyruvate [Loschonsky 2014a]; the enzyme catalyzes C-C bond cleavage of cyclohexane-1,2-dione to produce 6-oxohexanoic acid as the primary product, presumably followed by oxidation of the latter to adipic acid [Loschonsky 2014b]
Substrates and products in Azoarcus sp.: cyclohexane-1,2-dione + H2O -> 6-oxohexanoate [Harder 1997]; no substrate: cyclohexanone, cyclohexane-1,3-dione [Harder 1997]; cyclohexane-1,2-dione + H2O -> 6-oxohexanoate (conversion of the monohydrated ketone form of cyclohexane-1,2-dione, rather than the monoenol form; product: enzyme additionally catalyzes NAD+-dependent oxidation of 6-oxohexanoate to adipate) [Fraas 2009]; cyclohexane-1,2-dione + H2O -> 6-oxohexanoate + ? (product: further convertion to adipate using NAD+ as electron acceptor) [Steinbach 2011]; cyclohexane-1,2-dione + H2O -> 6-oxohexanoate (CDH-catalyzed C-C bond cleavage) [Loschonsky 2014a]; the enzyme also catalyzes the C-C bond formation using benzaldehyde and pyruvate to form (R)-phenylacetylcarbinol, methylpyruvate or butane-2,3-dione can also serve as donor substrates. The phenylacetylcarbinol product of every active enzyme variant has (R)-configuration with over 99% ee. In the absence of aldehydes, the enzyme catalyzes the decarboxylation and homocoupling of pyruvate to provide (S)-acetoin (3-hydroxybutan-2-one) with remarkably high enantioselectivity up to 93% ee. The recombinant double variant CDH-H28A/N484A shows the opposite behavior and catalyzes the addition of pyruvate to cyclohexane-1,2-dione, resulting in the formation of a tertiary alcohol. Several acyloins of tertiary alcohols are formed with 54-94% enantiomeric excess. The wild-type enzyme shows no activity with 1,2-diketone. Substrate specificities and enantioselectivities of wild-type and mutant enzymes, overview [Loschonsky 2014a]; determination of the catalytic activity of recombinant enzyme CDH, both cleavage of cyclohexane-1,2-dione and the cross-benzoin reaction of benzaldehyde and pyruvate. The enzyme is able to catalyze nonphysiological asymmetric C-C bond formation, the cross-benzoin reaction of benzaldehyde and pyruvate (after decarboxylation) to result in the R-configured 1-hydroxy-1-phenylpropan-2-one (98% ee) is performed on an analytical scale. The recombinant CDH shows the same C-C bond-cleavage and C-C bond-formation activity as the enzyme purified from its native source, Azoarcus sp. strain 22Lin. Enzyme CDH catalyzes the asymmetric cross-benzoin reaction of aromatic aldehydes and (decarboxylated) pyruvate (up to quantitative conversion, 92-99% ee). The enzyme accepts also hydroxybenzaldehydes and nitrobenzaldehydes. On a semipreparative scale, sterically demanding 4-(tert-butyl)benzaldehyde and 2-naphthaldehyde are transformed into the corresponding 2-hydroxy ketone products in high yields [Loschonsky 2014b]
Substrates and products in Azoarcus sp.: the enzme catalyze asymmetric CC bond formation from pyruvate (as donor) and an aldehyde (as acceptor). Thiamine diphosphate-dependent enzymes catalyze the formation of acetoin (3-hydroxybutan-2-one) through one of three different pathways: homocoupling of pyruvate, homocoupling of acetaldehyde, or cross-coupling of acetaldehyde (as acceptor) and pyruvate (as donor). Thiamine diphosphate-dependent cyclohexane-1,2-dione hydrolase is able to form (S)-acetoin with particularly high enantioselectivity (up to 95%ee) by all three pathways. An unprecedented non-acetolactate pathway for the homocoupling of pyruvate explains the high enantioselectivity in the CDH-catalyzed formation of (S)-acetoin, enzymatic formation of highly enantioenriched acetoin from two molecules of pyruvate occurs without the release of acetaldehyde or acetolactate, mechanism, overview [Loschonsky 2014c]; cyclohexane-1,2-dione + H2O -> 6-oxohexanoate (the thiamine diphosphate-dependent enzyme involves a C-C bond ring cleavage of alicyclic compound, conversion mechanism, overview. The substrate cyclohexane-1,2-dione exists in the form of monohydrated ketone in solution, and one of the two hydroxyl groups may exist in its neutral or deprotonated state. Therefore, there are three substrates for the catalytic reaction, which may correspond to different reaction details and energetics. for the reaction of deprotonated state of monohydrated cyclohexane-1,2-dione, two additional proton transfer processes are necessary) [Zhu 2014]; most reactions of ThDP-dependent enzymes are realized by a nucleophilic attack of deprotonated/activated C2 atom on a partially positive carbonyl carbon atom of the substrate. In the active site of CDH, the C2 atom of ThDP is in close proximity to one of the carbonyl carbons of CDO. Besides, several surrounding residues such as Asn484, His31', His28', Gln116' and His76' play a crucial role in substrate binding [Zhu 2014]
Cofactors in Azoarcus sp.: no cofactor: 2,6-dichlorophenol-indophenol [Harder 1997]; NAD+ [Harder 1997]; FAD [Fraas 2009]; thiamine diphosphate [Fraas 2009]; FAD (flavoenzyme, the redox-active cofactor FAD seems not to participate in catalysis, one FAD molecule per enzyme monomer. The FAD cofactor is bound in an extended conformation at the C-terminal end of the six-stranded betab-sheet of the domain beta) [Steinbach 2012]; FAD (1.0 FAD molecule per enzyme monomer, 2fold Rossmann fold for FAD binding at the C-terminal end) [Steinbach 2011]; thiamine diphosphate (dependent on, 0.8 ThDP per enzyme monomer, ThDP binding motif, overview) [Steinbach 2011]; thiamine diphosphate (dependent on) [Loschonsky 2014a, Loschonsky 2014c, Zhu 2014]; FAD (noncovalently bound, one FAD per monomer) [Loschonsky 2014b]; the crystal structure shows a homotetramer with one noncovalently bound FAD and one thiamine diphosphate per monomer [Loschonsky 2014b]; thiamine diphosphate (dependent on, one thiamine diphosphate per monomer) [Loschonsky 2014b]
Metals and ions in Azoarcus sp.: Mg2+ [Fraas 2009]; Mg2+ (one Mg2+ molecule per enzyme monomer) [Steinbach 2012]; Mg2+ (1.0 Mg2+ molecule per enzyme monomer) [Steinbach 2011]; activity decreases significantly at this high ionic strength [Steinbach 2011]
Activators (+) in Azoarcus sp.: thiamine diphosphate (dependent on, one molecule ThDP per enzyme monomer) [Steinbach 2012]
Inhibitors (-) in Azoarcus sp.: NaCl (inhibitory above 50 mM due to binding of the chloride anion in close neighborhood to the thiamine diphosphate cofactor) [Fraas 2009]; 2-methyl-2,4-pentane-diol (MPD, competitive inhibitor, shows selective binding to the open funnel of CDH and strong binding to the active site. It contacts besides GlyA399 the apolar side chains of PheA259, TrpA285, LeuA551, LeuA487 and LeuA563) [Steinbach 2012]; Cyclohexane-1,2-dione (substrate inhibition above 0.1 mM) [Steinbach 2011]; activity decreases significantly at this high ionic strength [Steinbach 2011]
KM in Azoarcus sp.: CDH follows Michaelis-Menten kinetics [Steinbach 2012]; 0.0133 mM for Cyclohexane-1,2-dione (pH 8.0, 37°C) [Steinbach 2012]
kcat in Azoarcus sp.: 1.6 s-1 for Cyclohexane-1,2-dione (pH 8.0, 37°C) [Steinbach 2012]
kcat/KM in Azoarcus sp.: 0.0012 mM-1 s-1 for Cyclohexane-1,2-dione (pH 8.0, 37°C) [Steinbach 2012]
Specific activity in Azoarcus sp.: 0.677 µmol/min/mg (purified enzyme, pH 8.0, 37°C) [Steinbach 2011]
Function in Azoarcus sp.: evolution (the ring-cleaving cyclohexane-1,2-dione hydrolase is a member of the thiamine diphosphate enzyme family) [Steinbach 2012, Steinbach 2011]; the active site funnel is rearranged in an unprecedented manner providing the structural basis for the specific binding and cleavage of an alicyclic compound, including a decreased and displaced funnel entrance, a semicircularly shaped loop segment preceding the C-terminal arm and the attachment of the C-terminal arm to other subunits of the CDH tetramer, asymmetry of the two active sites, architecture of the active site funnel of CDH in comparison with other ThDP dependent enzymes, overview [Steinbach 2012]; physiological function (CDH catalyses a key step of an anaerobic degradation pathway for alicyclic alcohols by converting cyclohexane-1,2-dione to 6-oxohexanoate and further to adipate using NAD+ as electron acceptor) [Steinbach 2012, Steinbach 2011]; wild-type and mutant H28A/N484A active site structure analysis, PDB IDs 2PGN and 4D5G [Loschonsky 2014a]; physiological function (thiamine diphosphate-dependent cyclohexane-1,2-dione hydrolase is the key enzyme of an anaerobic degradation pathway of alicyclic alcohols) [Loschonsky 2014b]; metabolism (in the biodegradation pathway of cyclohexane-1,2-diol by Azoarcus sp. strain 22Lin, the last two degradation steps, a biodegradation pathway for alpha-diketones, are catalyzed by cyclohexane-1,2-dione hydrolase) [Zhu 2014]; enzyme structure and active site structure analysis from the enzyme-substrate complex crystal structure, PDB ID 2PGN [Zhu 2014]
Source tissue in Azoarcus sp.: culture condition:cyclohexane-1,2-diol-grown cell (cyclohexane-1,2-diol as the sole carbon source and electron donor, and nitrate as electron acceptor) [Loschonsky 2014b]
Variants in Azoarcus sp.: H28A (site-directed mutagenesis, the mutant enzyme is much less able to catalyze the C-C bond formation as the wild-type enzyme, while the ability for C-C bond cleavage is still intact, the H28A variant shows an 8fold decrease in the formation of (R)-phenylacetylcarbinol (12%), but 1,2-diketone cleavage is nearly unaffected (78% conversion)) [Loschonsky 2014a]; H28A/N484A (site-directed mutagenesis, the double mutant catalyzes the addition of pyruvate to cyclohexane-1,2-dione, resulting in the formation of a tertiary alcohol, variant H28A/N484A shows acceptable formation of (R)-phenylacetylcarbinol (73%), but conversion toward the cleavage product is decreased by a factor of five (17% conversion), the mutant is also active with 1,2-diketone in contrast to the wild-type enzyme, mutant substrate specificity amd enantioselectivity, overview) [Loschonsky 2014a]; H76A (site-directed mutagenesis, inactive mutant) [Loschonsky 2014a]; H76A/Q116A (site-directed mutagenesis, inactive mutant) [Loschonsky 2014a]; substrate specificities and enantioselectivities of wild-type and mutant enzymes, overview [Loschonsky 2014a]; Q116A (site-directed mutagenesis, inactive mutant) [Loschonsky 2014a]
Subunits in Azoarcus sp.: dimer (2 * 59000, SDS-PAGE, 2 * 64500, calculated including FAD, thiamine diphosphate and Mg2+) [Fraas 2009]; tetramer [Steinbach 2012]; dimer (2 * 59000, SDS-PAGE, 2 * 64500, about, sequence calculation) [Steinbach 2011]; homodimer (the enzyme is a homodimer in solution, the crystal structure shows a homotetramer with one noncovalently bound FAD and one thiamine diphosphate per monomer) [Loschonsky 2014b]
Molecular weight in Azoarcus sp.: 59000 Da (2 * 59000, SDS-PAGE, 2 * 64500, calculated including FAD, thiamine diphosphate and Mg2+) [Fraas 2009]; 64500 Da (2 * 59000, SDS-PAGE, 2 * 64500, calculated including FAD, thiamine diphosphate and Mg2+) [Fraas 2009]; 120000 Da (gel filtration) [Fraas 2009]; 59000 Da (2 * 59000, SDS-PAGE, 2 * 64500, about, sequence calculation) [Steinbach 2011]; 64500 Da (2 * 59000, SDS-PAGE, 2 * 64500, about, sequence calculation) [Steinbach 2011]; 105000 Da (gel filtration) [Steinbach 2011]
pH optimum in Azoarcus sp.: 8 [Fraas 2009]; 8 (assay at) [Steinbach 2012, Steinbach 2011]; 6.5 (assay at) [Loschonsky 2014a, Loschonsky 2014c]
Temperature optimum in Azoarcus sp.: 37 °C (assay at) [Steinbach 2012, Steinbach 2011]; 25-30 °C (assay at) [Loschonsky 2014a]; 30 °C (assay at) [Loschonsky 2014c]
Crystal structure in Azoarcus sp.: purified CDH from strain 22Lin, hanging drop vapour diffusion method, equal volumes of protein storage and reservoir solution, the latter composed of 60% MPD, 20 mM Na+ acetate and 200 mM NaCl, 25°C, a second cubic crystal form is obtained at 20°C with a reservoir solution containing 17-18% w/v PEG 8000, 100 mM Na+ acetate, 10 mM MnCl2, and 2% w/v isopropanol in 0.1 M HEPES buffer, pH 7.5, X-ray diffraction structure determination and analysis at 1.26 A resolution, modeling [Steinbach 2012]; crystal structure analysis of CDH in complex with substrate cyclohexane-1,2-dione, PDB ID 2PGN [Zhu 2014]
Cloning in Azoarcus sp.: recombinant expression of C-terminally His6-tagged wild-type and mutant enzymes in Escherichia coli strain BL21(DE3) [Loschonsky 2014a]; recombinant expression of C-terminally His6-tagged enzyme in Escherichia coli strain BL21(DE3) [Loschonsky 2014b]
Purification in Azoarcus sp.: native CDH 6.6fold by two different steps of anion exchange chromatography, followed by gel filtration [Steinbach 2011]; recombinant C-terminally His6-tagged enzyme from Escherichia coli strain BL21(DE3) by nickel affinity chromatography [Loschonsky 2014b]
Application in Azoarcus sp.: synthesis (the enzyme can be used to obtain highly enantioenriched products) [Loschonsky 2014c]; degradation (the enzyme is involved in biodegradation of alicyclic compounds involving a C-C bond ring cleavage to generate an aliphatic intermediate. Alicyclic alcohols compounds, which can serve as insecticides, herbicides, or as intermediates and solvents in chemical industries, are widespread in nature as the secondary metabolites of plant and occurring in fossil fuels) [Zhu 2014]
Names used in Azoarcus sp.: Cdh [Steinbach 2012, Steinbach 2011, Loschonsky 2014a, Loschonsky 2014b, Loschonsky 2014c, Zhu 2014]; ThDP-dependent cyclohexane-1,2-dione hydrolase [Loschonsky 2014a]; thiamine diphosphate dependent cyclohexane-1,2-dione hydrolase [Loschonsky 2014a]

Protein in Azoarcus sp. 22Lin: anaerobic growth on cyclohexane-1,2-diol as sole electron donor and carbon source and nitrate as electron acceptor [Harder 1997]; studied in [Fraas 2009, Loschonsky 2014c]; P0CH62 [Steinbach 2012, Steinbach 2011, Loschonsky 2014a, Loschonsky 2014b, Zhu 2014]
Natural substrates and products in Azoarcus sp. 22Lin: cyclohexane-1,2-dione + H2O -> 6-oxohexanoate + ? (product: further conversion to adipate using NAD+ as electron acceptor) [Steinbach 2012]; cyclohexane-1,2-dione + H2O -> 6-oxohexanoate + ? (degradation of cyclohexane-1,2-dione to 6-oxohexanoate comprises the cleavage of a COC bond adjacent to a carbonyl group. In the subsequent NAD-dependent reaction, 6-oxohexanoate is oxidized to adipate; product: further convertion to adipate using NAD+ as electron acceptor) [Steinbach 2011]; cyclohexane-1,2-dione + H2O -> 6-oxohexanoate [Loschonsky 2014a, Loschonsky 2014b, Loschonsky 2014c, Zhu 2014]; the enzyme catalyzes the C-C bond cleavage of cyclohexane-1,2-dione to 6-oxohexanoate, and the asymmetric benzoin condensation between benzaldehyde and pyruvate [Loschonsky 2014a]; the enzyme catalyzes C-C bond cleavage of cyclohexane-1,2-dione to produce 6-oxohexanoic acid as the primary product, presumably followed by oxidation of the latter to adipic acid [Loschonsky 2014b]
Substrates and products in Azoarcus sp. 22Lin: cyclohexane-1,2-dione + H2O -> 6-oxohexanoate [Harder 1997]; no substrate: cyclohexanone, cyclohexane-1,3-dione [Harder 1997]; cyclohexane-1,2-dione + H2O -> 6-oxohexanoate (conversion of the monohydrated ketone form of cyclohexane-1,2-dione, rather than the monoenol form; product: enzyme additionally catalyzes NAD+-dependent oxidation of 6-oxohexanoate to adipate) [Fraas 2009]; cyclohexane-1,2-dione + H2O -> 6-oxohexanoate + ? (product: further convertion to adipate using NAD+ as electron acceptor) [Steinbach 2011]; cyclohexane-1,2-dione + H2O -> 6-oxohexanoate (CDH-catalyzed C-C bond cleavage) [Loschonsky 2014a]; the enzyme also catalyzes the C-C bond formation using benzaldehyde and pyruvate to form (R)-phenylacetylcarbinol, methylpyruvate or butane-2,3-dione can also serve as donor substrates. The phenylacetylcarbinol product of every active enzyme variant has (R)-configuration with over 99% ee. In the absence of aldehydes, the enzyme catalyzes the decarboxylation and homocoupling of pyruvate to provide (S)-acetoin (3-hydroxybutan-2-one) with remarkably high enantioselectivity up to 93% ee. The recombinant double variant CDH-H28A/N484A shows the opposite behavior and catalyzes the addition of pyruvate to cyclohexane-1,2-dione, resulting in the formation of a tertiary alcohol. Several acyloins of tertiary alcohols are formed with 54-94% enantiomeric excess. The wild-type enzyme shows no activity with 1,2-diketone. Substrate specificities and enantioselectivities of wild-type and mutant enzymes, overview [Loschonsky 2014a]; determination of the catalytic activity of recombinant enzyme CDH, both cleavage of cyclohexane-1,2-dione and the cross-benzoin reaction of benzaldehyde and pyruvate. The enzyme is able to catalyze nonphysiological asymmetric C-C bond formation, the cross-benzoin reaction of benzaldehyde and pyruvate (after decarboxylation) to result in the R-configured 1-hydroxy-1-phenylpropan-2-one (98% ee) is performed on an analytical scale. The recombinant CDH shows the same C-C bond-cleavage and C-C bond-formation activity as the enzyme purified from its native source, Azoarcus sp. strain 22Lin. Enzyme CDH catalyzes the asymmetric cross-benzoin reaction of aromatic aldehydes and (decarboxylated) pyruvate (up to quantitative conversion, 92-99% ee). The enzyme accepts also hydroxybenzaldehydes and nitrobenzaldehydes. On a semipreparative scale, sterically demanding 4-(tert-butyl)benzaldehyde and 2-naphthaldehyde are transformed into the corresponding 2-hydroxy ketone products in high yields [Loschonsky 2014b]
Substrates and products in Azoarcus sp. 22Lin: the enzme catalyze asymmetric CC bond formation from pyruvate (as donor) and an aldehyde (as acceptor). Thiamine diphosphate-dependent enzymes catalyze the formation of acetoin (3-hydroxybutan-2-one) through one of three different pathways: homocoupling of pyruvate, homocoupling of acetaldehyde, or cross-coupling of acetaldehyde (as acceptor) and pyruvate (as donor). Thiamine diphosphate-dependent cyclohexane-1,2-dione hydrolase is able to form (S)-acetoin with particularly high enantioselectivity (up to 95%ee) by all three pathways. An unprecedented non-acetolactate pathway for the homocoupling of pyruvate explains the high enantioselectivity in the CDH-catalyzed formation of (S)-acetoin, enzymatic formation of highly enantioenriched acetoin from two molecules of pyruvate occurs without the release of acetaldehyde or acetolactate, mechanism, overview [Loschonsky 2014c]; cyclohexane-1,2-dione + H2O -> 6-oxohexanoate (the thiamine diphosphate-dependent enzyme involves a C-C bond ring cleavage of alicyclic compound, conversion mechanism, overview. The substrate cyclohexane-1,2-dione exists in the form of monohydrated ketone in solution, and one of the two hydroxyl groups may exist in its neutral or deprotonated state. Therefore, there are three substrates for the catalytic reaction, which may correspond to different reaction details and energetics. for the reaction of deprotonated state of monohydrated cyclohexane-1,2-dione, two additional proton transfer processes are necessary) [Zhu 2014]; most reactions of ThDP-dependent enzymes are realized by a nucleophilic attack of deprotonated/activated C2 atom on a partially positive carbonyl carbon atom of the substrate. In the active site of CDH, the C2 atom of ThDP is in close proximity to one of the carbonyl carbons of CDO. Besides, several surrounding residues such as Asn484, His31', His28', Gln116' and His76' play a crucial role in substrate binding [Zhu 2014]

References:
[Harder 1997] Harder, J. Anaerobic degradation of cyclohexane-1,2-diol by a new Azoarcus species (1997), Arch. Microbiol., 168, 199-204.
[Fraas 2009] Fraas, S.; Steinbach, A.; Tabbert, A.; Harder, J.; Ermler, U.; Tittmann, K.; Meyer, A.; Kroneck, P. Cyclohexane-1,2-dione hydrolase: A new tool to degrade alicyclic compounds (2009), J. Mol. Catal. B, 61, 47-49.
[Steinbach 2012] Steinbach, A.; Fraas, S.; Harder, J.; Warkentin, E.; Kroneck, P.M.; Ermler, U. Crystal structure of a ring-cleaving cyclohexane-1,2-dione hydrolase, a novel member of the thiamine diphosphate enzyme family (2012), FEBS J., 279, 1209-1219.
[Steinbach 2011] Steinbach, A.K.; Fraas, S.; Harder, J.; Tabbert, A.; Brinkmann, H.; Meyer, A.; Ermler, U.; Kroneck, P.M. Cyclohexane-1,2-dione hydrolase from denitrifying Azoarcus sp. strain 22Lin, a novel member of the thiamine diphosphate enzyme family (2011), J. Bacteriol., 193, 6760-6769.
[Loschonsky 2014a] Loschonsky, S.; Wacker, T.; Waltzer, S.; Giovannini, P.P.; McLeish, M.J.; Andrade, S.L.; Mueller, M. Extended reaction scope of thiamine diphosphate dependent cyclohexane-1,2-dione hydrolase: from C-C bond cleavage to C-C bond ligation (2014), Angew. Chem. Int. Ed. Engl., 53, 14402-14406.
[Loschonsky 2014b] Loschonsky, S.; Waltzer, S.; Fraas, S.; Wacker, T.; Andrade, S.L.; Kroneck, P.M.; Mueller, M. Catalytic scope of the thiamine-dependent multifunctional enzyme cyclohexane-1,2-dione hydrolase (2014), ChemBioChem, 15, 389-392.
[Loschonsky 2014c] Loschonsky, S.; Waltzer, S.; Brecht, V.; Mueller, M. Elucidation of the enantioselective cyclohexane-1,2-dione hydrolase catalyzed formation of (S)-acetoin (2014), ChemCatChem, 6, 969-972.
[Zhu 2014] Zhu, W.; Liu, Y. QM/MM study on the catalytic mechanism of cyclohexane-1,2-dione hydrolase (CDH) (2014), Theoret. Chem. Accounts, 133, 1-9.